Candidate Homo sapiens genes, from OCR of the figure and alias matching: PIK3R4, CTNNB1, PIK3R5, AKT3, AKT2, AKT1, PIK3CG, GSK3B, PIK3R6, PIK3R3, PIK3CB, PIK3CA, PIK3CD

Caption: VacA or an H. pylori vacA-positive strain induced activation of PI3K p110α/Akt pathway leading to inactivation of GSK3β and enhanced transcriptional activity of β-catenin. VacA or an H. pylori vacA-positive strain activated the PI3K/Akt signaling pathway, resulting in phosphorylation and inhibition of GSK3β, and subsequent translocation of β-catenin to the nucleus, consistent with effects of VacA on β-catenin-regulated transcriptional activity.
Paper: Helicobacter pylori VacA-induced Inhibition of GSK3 through the  PI3K/Akt Signaling  Pathway. Masaaki Nakayama, et al. J Biol Chem. 2009 Jan 16;284(3):1612-1619. PMC2615499, FIGURE 9
Pathway figure: VacA or an H
